Ortholog: P2Y purinoceptor 12
KEGG ortholog K04298
Symbol: P2RY12

Pathways
* Neuroactive ligand signaling (map04082)
* Efferocytosis (map04148)
* Platelet activation (map04611)

Diseases
* Bleeding disorder platelet-type (H01235)

Functional classification
* KEGG Orthology (KO) > Brite Hierarchies > Protein families: signaling and cellular processes > G protein-coupled receptors
* G protein-coupled receptors > Rhodopsin family > Base and nucleoside > Purine / pyrimidine

Genes in model organisms
* Homo sapiens (human): P2RY12
* Mus musculus (house mouse): P2ry12
* Rattus norvegicus (rat): P2ry12
* Danio rerio (zebrafish): p2ry12

Cross-references
* GO: 0045028

References
* Hollopeter G et al. Identification of the platelet ADP receptor targeted by antithrombotic drugs. Nature 409:202-7 (2001) doi:10.1038/35051599
